Syde2 (MGI:MGI:3036264)
Organism: Mus musculus
Type: Gene Ontology causal activity model

Annotated activities:
- Syde2 has no recorded molecular function [no data found: GO_REF:0000015]
- Syde2 acts causally upstream of or within cell migration [sequence orthology: PMID 27917469]